# iah1, isoamyl acetate-hydrolyzing esterase 1 homolog (S. cerevisiae) (Danio rerio)

Lipid-related gene in the LIPID MAPS Proteome Database (LMP011881). Gene ID 449926. UniProt Q503L4.

Synonyms: im:7139697; si:dkey-174c12.2
GO function: hydrolase activity, acting on ester bonds (IEA)
GO process: lipid metabolic process (IEA)
Domains: Lipase, GDSL